EC 6.2.1.76: malonate--CoA ligase

Class: Ligases (EC 6.-.-.-) > Forming carbon-sulfur bonds (EC 6.2.-.-) > Acid--thiol ligases (EC 6.2.1.-)
Reaction catalysed:
- malonate + ATP + CoA = malonyl-CoA + AMP + diphosphate
Rhea reactions: malonate + ATP + CoA = malonyl-CoA + AMP + diphosphate (RHEA:32139)
Comments:
- The enzyme, found in mitochondria, detoxifies malonate, which is a potent inhibitor of mitochondrial respiration, and provides malonyl-CoA to the mitochondrial fatty acid biosynthesis pathway.
- Formerly EC 6.2.1.n3.

Swiss-Prot proteins (5 in 5 organisms):
- Arabidopsis thaliana (Mouse-ear cress): AAE13 (Q8H151)
- Bos taurus (Bovine): ACSF3 (Q58DN7)
- Homo sapiens (Human): ACSF3 (Q4G176)
- Mus musculus (Mouse): Acsf3 (Q3URE1)
- Xenopus laevis (African clawed frog): acsf3 (Q6GLK6)
